Reaction: H2 + 2 Ferredoxin (oxidized) 2[4Fe-4S] = 2 Ferredoxin (reduced) 2[4Fe-4S]
Not balanced or not checked.
Compounds:
- H2 (MNXM1108018; chebi:18276), H2, charge 0, SMILES [H][H]
- Ferredoxin (oxidized) 2[4Fe-4S] (MNXM96997; biggM:fdox)
- Ferredoxin (reduced) 2[4Fe-4S] (MNXM96998; biggM:fdred)

The same reaction in each source database:
- BiGG: 2 H+ + 2 Ferredoxin (reduced) 2[4Fe-4S] = Hydrogen + 2 Ferredoxin (oxidized) 2[4Fe-4S]
- ModelSEED: H2 + 2 ferredoxin (oxidized) 2[4Fe-4S] = 2 H+ + 2 ferredoxin (reduced) 2[4Fe-4S]

Names: ECHH 0; Ech hydrogenase (no electron transport); ECHH_0

Source identifiers: BiGG ECHH_0, ModelSEED rxn10767
MetaNetX MNXR97880
